MNXR169451: reaction in the MetaNetX namespace

Reaction: N-(12S)-hydroperoxy-(5Z,8Z,10E,14Z)-eicosatetraenoyl-alanine = N-(5Z,8Z,11Z,14Z)-eicosatetraenoyl-L-alanine + O2
Mass and charge balanced.
Compounds:
- N-(12S)-hydroperoxy-(5Z,8Z,10E,14Z)-eicosatetraenoyl-alanine (MNXM163444; chebi:132074), C23H36NO5, charge -1, SMILES CCCCC/C=C\C[C@@H](/C=C/C=C\C/C=C\CCCC(=O)N[C@@H](C)C(=O)[O-])OO
- N-(5Z,8Z,11Z,14Z)-eicosatetraenoyl-L-alanine (MNXM63640; chebi:132071), C23H36NO3, charge -1, SMILES CCCCC/C=C\C/C=C\C/C=C\C/C=C\CCCC(=O)N[C@@H](C)C(=O)[O-]
- O2 (MNXM735438; chebi:15379), O2, charge 0, SMILES O=O

The same reaction in each source database:
- Rhea 50172: N-(5Z,8Z,11Z,14Z)-eicosatetraenoyl-L-alanine + O2 = N-(12S)-hydroperoxy-(5Z,8Z,10E,14Z)-eicosatetraenoyl-alanine
